DCST1-AS1 (Homo sapiens): relations recorded in Comparative Toxicogenomics Database

DCST1-AS1 is affected by cisplatin [PMID 27392435]; sodium arsenite [PMID 34032870].